# CD27
Organism: Homo sapiens

Complexes listed under this subunit:
CD27 x2 [PDB; PDB:5tlk]
CD27 x3, CD70 x3 [PDB; PDB:7kx0]